EC 3.4.23.24: Candidapepsin (BRENDA) (part 2 of 3)
Reaction: Preferential cleavage at the carboxyl of hydrophobic amino acids, but fails to cleave Leu15-Tyr, Tyr16-Leu and Phe24-Phe of insulin B chain. Activates trypsinogen, and degrades keratin

Low, C.F.; Chong, P.P.; Yong, P.V.; Lim, C.S.; Ahmad, Z.; Othman, F. Inhibition of hyphae formation and SIR2 expression in Candida albicans treated with fresh Allium sativum (garlic) extract (2008), J. Appl. Microbiol., 105, 2169-2177.
Organisms: Candida albicans
Protein: SAP4 (Q5A8N2)
Names used: aspartyl proteinase; SAP4

Dabas, N.; Morschhaeuser, J. A transcription factor regulatory cascade controls secreted aspartic protease expression in Candida albicans (2008), Mol. Microbiol., 69, 586-602.
Organisms: Candida albicans
Protein: SAP2 (P0DJ06)
Names used: aspartic protease Sap2p

Lee, S.A.; Jones, J.; Hardison, S.; Kot, J.; Khalique, Z.; Bernardo, S.M.; Lazzell, A.; Monteagudo, C.; Lopez-Ribot, J. Candida albicans VPS4 is required for secretion of aspartyl proteases and in vivo virulence (2009), Mycopathologia, 167, 55-63.
Organisms: Candida albicans
Protein: SAP4 (P43093), SAP5 (P43094), SAP6 (P43095)
Substrates and products: Bovine serum albumin + H2O -> ?
Names used: aspartyl protease Sap2p; aspartyl protease Sap4; aspartyl protease Sap5; aspartyl protease Sap6

Falkensammer, B.; Pleyer, L.; Ressler, S.; Berg, A.; Borg-von Zepelin, M.; Nagl, M.; Lass-Floerl, C.; Speth, C.; Dierich, M.P.; Wuerzner, R. Basidiomycete metabolites attenuate virulence properties of Candida albicans in vitro (2008), Mycoses, 51, 505-514.
Organisms: Candida albicans, Candida albicans CBS 5982
Substrates and products: Bovine serum albumin + H2O -> ? [Candida albicans, Candida albicans CBS 5982]
Names used: aspartic protease [Candida albicans]

Hruskova-Heidingsfeldova, O.; Dostal, J.; Majer, F.; Havlikova, J.; Hradilek, M.; Pichova, I. Two aspartic proteinases secreted by the pathogenic yeast Candida parapsilosis differ in expression pattern and catalytic properties (2009), Biol. Chem., 390, 259-268.
Organisms: Candida parapsilosis, Candida parapsilosis P-69
Protein: SAPP2 (P32950), SAPP1 (P32951) [Candida parapsilosis, Candida parapsilosis P-69]
Substrates and products: 4-(4-dimethylaminophenylazo)benzyl-Glu-His-Val-Lys-Leu-Val-Glu-5-(2-aminoethylamino)-1-naphthalenesulfonic acid + H2O -> 4-(4-dimethylaminophenylazo)benzyl-Glu-His-Val-Lys + Leu-Val-Glu-5-(2-aminoethylamino)-1-naphthalenesulfonic acid (Sapp2p preferentially cleaves the Lys-Leu bond) [Candida parapsilosis, Candida parapsilosis P-69]; 4-(4-dimethylaminophenylazo)benzyl-Glu-His-Val-Lys-Leu-Val-Glu-5-(2-aminoethylamino)-1-naphthalenesulfonic acid + H2O -> 4-(4-dimethylaminophenylazo)benzyl-Glu-His-Val-Lys-Leu + Val-Glu-5-(2-aminoethylamino)-1-naphthalenesulfonic acid (Sapp1p preferentially cleaves the Leu-Val bond) [Candida parapsilosis, Candida parapsilosis P-69]; 4-(4-dimethylaminophenylazo)benzyl-Pro-Lys-Val-Glu-Leu-Thr-Gly-Glu-5-(2-aminoethylamino)-1-naphthalenesulfonic acid + H2O -> 4-(4-dimethylaminophenylazo)benzyl-Pro-Lys-Val-Glu + Leu-Thr-Gly-Glu-5-(2-aminoethylamino)-1-naphthalenesulfonic acid (the substrate is hydrolyzed preferentially at the Glu-Leu bond, however, when reaction times are prolonged, additional cleavage occurs at the Lys-Val position) [Candida parapsilosis, Candida parapsilosis P-69]; ELSKRSSPS + H2O -> ELSK + L-Arg + SSPS (98% conversion) [Candida parapsilosis, Candida parapsilosis P-69]; LPVNATSE + H2O -> LPVN + ATSE (28% conversion) [Candida parapsilosis, Candida parapsilosis P-69]; LTEKRDSIS + H2O -> LTEKR + L-Asp + Ser-Ile-Ser (100% conversion) [Candida parapsilosis, Candida parapsilosis P-69]; isoform Sapp2p has a more restricted substrate specificity and significantly lower catalytic activity than isoform Sapp1p [Candida parapsilosis, Candida parapsilosis P-69]; no hydrolysis of PMVELPGE, PMVELHGE, PMVELGGE, PMVEMWGE, LPVNATSE, LTEKRDSIS, and ELSKRSSPS [Candida parapsilosis, Candida parapsilosis P-69]; PMVELAGE + H2O -> PMVE + L-Leu + AGE (cleavage of Sapp2p, 81% conversion) [Candida parapsilosis, Candida parapsilosis P-69]; PMVELAGE + H2O -> PMVEL + AGE (cleavage of Sapp1p, 100% conversion) [Candida parapsilosis]; PMVELGGE + H2O -> PMVEL + GGE (100% conversion) [Candida parapsilosis]; PMVELHGE + H2O -> PMVEL + HGE (100% conversion) [Candida parapsilosis]; PMVELPGE + H2O -> PMVEL + PGE (100% conversion) [Candida parapsilosis]; PMVELQGE + H2O -> PMVE + L-Leu + QGE (cleavage of Sapp2p, 18% conversion) [Candida parapsilosis]; PMVELQGE + H2O -> PMVEL + QGE (cleavage of Sapp1p, 100% conversion) [Candida parapsilosis]; PMVELTGE + 2 H2O -> PMVE + L-Leu + TGE (cleavage of Sapp2p, 35% conversion) [Candida parapsilosis]; PMVELTGE + H2O -> PMVEL + TGE (cleavage of Sapp1p, 100% conversion) [Candida parapsilosis]; PMVELWGE + H2O -> PMVE + L-Leu + WGE (cleavage of Sapp2p, 40% conversion) [Candida parapsilosis]; PMVELWGE + H2O -> PMVEL + WGE (cleavage of Sapp1p, 76% conversion) [Candida parapsilosis]; PMVEMWGE + H2O -> PMVEM + WGE (100% conversion) [Candida parapsilosis]; PMVMLWGE + H2O -> PMVML + WGE (13% conversion) [Candida parapsilosis]; PMVMLWGE + H2O -> PMVML + WGE (98% conversion) [Candida parapsilosis]
Inhibitors (-): benzyloxycarbonyl-L-Val-((3S,4S)-4-amino-3-hydroxy-5-phenylpentanoic acid)-L-Ala-((3S,4S)-4-amino-3-hydroxy-5-phenylpentanoic acid)-OMe [Candida parapsilosis]; benzyloxycarbonyl-L-Val-L-Val-((3R,4R)-4-amino-3-hydroxy-5-phenylpentanoic acid)-L-Ala-((3S,4S)-4-amino-3-hydroxy-5-phenylpentanoic acid)-OMe [Candida parapsilosis]; benzyloxycarbonyl-L-Val-L-Val-((3S,4S)-4-amino-3-hydroxy-5-phenylpentanoic acid)-L-Ala-( (3S,4S)-4-amino-3-hydroxy-5-phenylpentanoic acid)-OMe [Candida parapsilosis]; benzyloxycarbonyl-L-Val-L-Val-((3S,4S)-4-amino-3-hydroxy-5-phenylpentanoic acid)-L-Ala-((3R,4R)-4-amino-3-hydroxy-5-phenylpentanoic acid)-OMe [Candida parapsilosis]; benzyloxycarbonyl-L-Val-L-Val-((3S,4S)-4-amino-3-hydroxy-5-phenylpentanoic acid)-L-Ala-((3S,4S)-4-amino-3-hydroxy-5-phenylpentanoic acid)-NH2 [Candida parapsilosis]; benzyloxycarbonyl-L-Val-L-Val-((3S,4S)-4-amino-3-hydroxy-5-phenylpentanoic acid)-L-Ala-((3S,4S)-4-amino-3-hydroxy-5-phenylpentanoic acid)-OH [Candida parapsilosis]; benzyloxycarbonyl-L-Val-L-Val-((3S,4S)-4-amino-3-hydroxy-5-phenylpentanoic acid)-L-Ala-OMe [Candida parapsilosis]; benzyloxycarbonyl-L-Val-L-Val-statine-L-Ala-statine-OH [Candida parapsilosis]; not inhibited by indinavir and nelfinavir; not inhibited by indinavir and nelfinavir [Candida parapsilosis]; pepstatin A [Candida parapsilosis]; ritonavir [Candida parapsilosis]; saquinavir [Candida parapsilosis]
Ki: 0.00000003 mM for benzyloxycarbonyl-L-Val-L-Val-statine-L-Ala-statine-OH (isoform Sapp2p, in 150 mM sodium citrate buffer, pH 3.75, at 37°C) [Candida parapsilosis]; 0.0000001 mM for benzyloxycarbonyl-L-Val-L-Val-((3S,4S)-4-amino-3-hydroxy-5-phenylpentanoic acid)-L-Ala-((3S,4S)-4-amino-3-hydroxy-5-phenylpentanoic acid)-NH2 (isoform Sapp1p, in 150 mM sodium citrate buffer, pH 3.75, at 37°C) [Candida parapsilosis]; 0.0000001 mM for benzyloxycarbonyl-L-Val-L-Val-((3S,4S)-4-amino-3-hydroxy-5-phenylpentanoic acid)-L-Ala-((3S,4S)-4-amino-3-hydroxy-5-phenylpentanoic acid)-NH2 (isoform Sapp2p, in 150 mM sodium citrate buffer, pH 3.75, at 37°C) [Candida parapsilosis]; 0.0000001 mM for benzyloxycarbonyl-L-Val-L-Val-((3S,4S)-4-amino-3-hydroxy-5-phenylpentanoic acid)-L-Ala-((3R,4R)-4-amino-3-hydroxy-5-phenylpentanoic acid)-OMe (isoform Sapp2p, in 150 mM sodium citrate buffer, pH 3.75, at 37°C) [Candida parapsilosis]; 0.0000002 mM for benzyloxycarbonyl-L-Val-L-Val-((3S,4S)-4-amino-3-hydroxy-5-phenylpentanoic acid)-L-Ala-( (3S,4S)-4-amino-3-hydroxy-5-phenylpentanoic acid)-OMe (isoform Sapp2p, in 150 mM sodium citrate buffer, pH 3.75, at 37°C) [Candida parapsilosis]; 0.0000003 mM for pepstatin A (isoform Sapp1p, in 150 mM sodium citrate buffer, pH 3.75, at 37°C) [Candida parapsilosis]; 0.0000003 mM for benzyloxycarbonyl-L-Val-L-Val-statine-L-Ala-statine-OH (isoform Sapp1p, in 150 mM sodium citrate buffer, pH 3.75, at 37°C) [Candida parapsilosis]; 0.0000003 mM for benzyloxycarbonyl-L-Val-L-Val-((3S,4S)-4-amino-3-hydroxy-5-phenylpentanoic acid)-L-Ala-( (3S,4S)-4-amino-3-hydroxy-5-phenylpentanoic acid)-OMe (isoform Sapp1p, in 150 mM sodium citrate buffer, pH 3.75, at 37°C) [Candida parapsilosis]; 0.0000004 mM for benzyloxycarbonyl-L-Val-L-Val-((3S,4S)-4-amino-3-hydroxy-5-phenylpentanoic acid)-L-Ala-((3R,4R)-4-amino-3-hydroxy-5-phenylpentanoic acid)-OMe (isoform Sapp1p, in 150 mM sodium citrate buffer, pH 3.75, at 37°C) [Candida parapsilosis]; 0.0000004 mM for pepstatin A (isoform Sapp2p, in 150 mM sodium citrate buffer, pH 3.75, at 37°C) [Candida parapsilosis]; 0.0000018 mM for benzyloxycarbonyl-L-Val-L-Val-((3S,4S)-4-amino-3-hydroxy-5-phenylpentanoic acid)-L-Ala-((3S,4S)-4-amino-3-hydroxy-5-phenylpentanoic acid)-OH (isoform Sapp2p, in 150 mM sodium citrate buffer, pH 3.75, at 37°C) [Candida parapsilosis]; 0.0000066 mM for benzyloxycarbonyl-L-Val-L-Val-((3S,4S)-4-amino-3-hydroxy-5-phenylpentanoic acid)-L-Ala-((3S,4S)-4-amino-3-hydroxy-5-phenylpentanoic acid)-OH (isoform Sapp1p, in 150 mM sodium citrate buffer, pH 3.75, at 37°C) [Candida parapsilosis]; 0.0000072 mM for benzyloxycarbonyl-L-Val-L-Val-((3S,4S)-4-amino-3-hydroxy-5-phenylpentanoic acid)-L-Ala-OMe (isoform Sapp2p, in 150 mM sodium citrate buffer, pH 3.75, at 37°C) [Candida parapsilosis]; 0.0000143 mM for benzyloxycarbonyl-L-Val-((3S,4S)-4-amino-3-hydroxy-5-phenylpentanoic acid)-L-Ala-((3S,4S)-4-amino-3-hydroxy-5-phenylpentanoic acid)-OMe (isoform Sapp2p, in 150 mM sodium citrate buffer, pH 3.75, at 37°C) [Candida parapsilosis]; 0.0000146 mM for benzyloxycarbonyl-L-Val-L-Val-((3S,4S)-4-amino-3-hydroxy-5-phenylpentanoic acid)-L-Ala-OMe (isoform Sapp1p, in 150 mM sodium citrate buffer, pH 3.75, at 37°C) [Candida parapsilosis]; 0.000044 mM for benzyloxycarbonyl-L-Val-((3S,4S)-4-amino-3-hydroxy-5-phenylpentanoic acid)-L-Ala-((3S,4S)-4-amino-3-hydroxy-5-phenylpentanoic acid)-OMe (isoform Sapp1p, in 150 mM sodium citrate buffer, pH 3.75, at 37°C) [Candida parapsilosis]; 0.000174 mM for benzyloxycarbonyl-L-Val-L-Val-((3R,4R)-4-amino-3-hydroxy-5-phenylpentanoic acid)-L-Ala-((3S,4S)-4-amino-3-hydroxy-5-phenylpentanoic acid)-OMe (isoform Sapp1p, in 150 mM sodium citrate buffer, pH 3.75, at 37°C) [Candida parapsilosis]; 0.0003 mM for ritonavir (isoform Sapp2p, in 150 mM sodium citrate buffer, pH 3.75, at 37°C) [Candida parapsilosis]; 0.0019 mM for ritonavir (isoform Sapp1p, in 150 mM sodium citrate buffer, pH 3.75, at 37°C) [Candida parapsilosis]; 0.002782 mM for benzyloxycarbonyl-L-Val-L-Val-((3R,4R)-4-amino-3-hydroxy-5-phenylpentanoic acid)-L-Ala-((3S,4S)-4-amino-3-hydroxy-5-phenylpentanoic acid)-OMe (isoform Sapp2p, in 150 mM sodium citrate buffer, pH 3.75, at 37°C) [Candida parapsilosis]
Ki: 0.0169 mM for saquinavir (isoform Sapp1p, in 150 mM sodium citrate buffer, pH 3.75, at 37°C) [Candida parapsilosis]; 0.32 mM for saquinavir (isoform Sapp2p, in 150 mM sodium citrate buffer, pH 3.75, at 37°C) [Candida parapsilosis]
KM: 0.00113 mM for 4-(4-dimethylaminophenylazo)benzyl-Glu-His-Val-Lys-Leu-Val-Glu-5-(2-aminoethylamino)-1-naphthalenesulfonic acid (isoform Sapp1p, in 150 mM sodium citrate buffer, pH 3.75, at 37°C) [Candida parapsilosis]; 0.0028 mM for 4-(4-dimethylaminophenylazo)benzyl-Glu-His-Val-Lys-Leu-Val-Glu-5-(2-aminoethylamino)-1-naphthalenesulfonic acid (isoform Sapp2p, in 150 mM sodium citrate buffer, pH 3.75, at 37°C) [Candida parapsilosis]
kcat: 15.2 s-1 for 4-(4-dimethylaminophenylazo)benzyl-Glu-His-Val-Lys-Leu-Val-Glu-5-(2-aminoethylamino)-1-naphthalenesulfonic acid (isoform Sapp2p, in 150 mM sodium citrate buffer, pH 3.75, at 37°C) [Candida parapsilosis]; 48.7 s-1 for 4-(4-dimethylaminophenylazo)benzyl-Glu-His-Val-Lys-Leu-Val-Glu-5-(2-aminoethylamino)-1-naphthalenesulfonic acid (isoform Sapp1p, in 150 mM sodium citrate buffer, pH 3.75, at 37°C) [Candida parapsilosis]
Expression: up-regulated (expression of SAPP1 is induced only by the presence of exogenous protein as the sole nitrogen source) [Candida parapsilosis]
Purification: MonoS column chromatography [Candida parapsilosis]
Names used: Candidapepsin-1 [Candida parapsilosis]; candidapepsin-2 [Candida parapsilosis]; Sapp1p (isoform) [Candida parapsilosis]; Sapp2p (isoform) [Candida parapsilosis]; secreted aspartic proteinase [Candida parapsilosis]

Braga-Silva, L.A.; Mesquita, D.G.; Ribeiro, M.D.; Carvalho, S.M.; Fracalanzza, S.E.; Santos, A.L. Trailing end-point phenotype antibiotic-sensitive strains of Candida albicans produce different amounts of aspartyl peptidases (2009), Braz. J. Med. Biol. Res., 42, 765-770.
Organisms: Candida albicans
Protein: strains 2A, 9, 11, 44A, 44B, and 78
Substrates and products: Bovine serum albumin + H2O -> ?
Inhibitors (-): pepstatin A
Expression: up-regulated (for good Sap-inducing conditions, cells are incubated in 1.2% (w/v) yeast carbon base medium supplemented with 0.1% (w/v) bovine serum albumin, pH 5.0, at 37°C for 48 h under slight agitation (100 rpm))
Localisation: cell surface (Sap2)
Molecular weight: 43000 Da (SDS-PAGE)
Names used: SAP2; secreted aspartyl peptidase; secreted aspartyl-type peptidase

Braga-Silva, L.A.; Mogami, S.S.; Valle, R.S.; Silva-Neto, I.D.; Santos, A.L. Multiple effects of amprenavir against Candida albicans (2010), FEMS Yeast Res., 10, 221-224.
Organisms: Candida albicans, Candida albicans 11
Substrates and products: Bovine serum albumin + H2O -> ? [Candida albicans, Candida albicans 11]
Inhibitors (-): amprenavir (most effective inhibitor of Sap2, about 92% inhibition at 0.1 mM) [Candida albicans]; indinavir [Candida albicans]; lopinavir [Candida albicans]; nelfinavir [Candida albicans]; ritonavir [Candida albicans]; saquinavir [Candida albicans]
Names used: SAP2 [Candida albicans]; secreted aspartyl peptidase [Candida albicans]

Trabocchi, A.; Mannino, C.; Machetti, F.; De Bernardis, F.; Arancia, S.; Cauda, R.; Cassone, A.; Guarna, A. Identification of inhibitors of drug-resistant Candida albicans strains from a library of bicyclic peptidomimetic compounds (2010), J. Med. Chem., 53, 2502-2509.
Organisms: Candida albicans
Substrates and products: Bovine serum albumin + H2O -> ?
Inhibitors (-): (1R,5R,7R)-3-benzyl-7-(piperidin-1-ylcarbonyl)-6,8-dioxa-3-azabicyclo[3.2.1]octan-2-one (74% inhibition at 0.02 mM); (1R,5R,7R)-3-benzyl-N-(2-hydroxyethyl)-2-oxo-6,8-dioxa-3-azabicyclo[3.2.1]octane-7-carboxamide (71% inhibition at 0.02 mM); (1R,5R,7R)-3-benzyl-N-(3-hydroxypropyl)-2-oxo-6,8-dioxa-3-azabicyclo[3.2.1]octane-7-carboxamide (23% inhibition at 0.02 mM); (1R,5R,7R)-3-benzyl-N-[(1R)-2-hydroxy-1-phenylethyl]-2-oxo-6,8-dioxa-3-azabicyclo[3.2.1]octane-7-carboxamide (31% inhibition at 0.02 mM); (1R,5R,7R)-3-benzyl-N-[(2R)-1-hydroxy-3-phenylpropan-2-yl]-2-oxo-6,8-dioxa-3-azabicyclo[3.2.1]octane-7-carboxamide (29% inhibition at 0.02 mM); (1R,5R,7R)-3-benzyl-N-[(2S)-1-hydroxy-3-phenylpropan-2-yl]-2-oxo-6,8-dioxa-3-azabicyclo[3.2.1]octane-7-carboxamide (30% inhibition at 0.02 mM); (1R,5R,7R)-3-benzyl-N-[(2S)-1-hydroxy-4-methylpentan-2-yl]-2-oxo-6,8-dioxa-3-azabicyclo[3.2.1]octane-7-carboxamide (71% inhibition at 0.02 mM); (1R,5R,7R)-3-benzyl-N-[(2S)-1-hydroxypropan-2-yl]-2-oxo-6,8-dioxa-3-azabicyclo[3.2.1]octane-7-carboxamide (35% inhibition at 0.02 mM); (1R,5R,7R)-N-(2-aminoethyl)-3-benzyl-2-oxo-6,8-dioxa-3-azabicyclo[3.2.1]octane-7-carboxamide (63% inhibition at 0.02 mM); (1R,5S,7R)-3-benzyl-7-(1,4-diazepan-1-ylcarbonyl)-6,8-dioxa-3-azabicyclo[3.2.1]octan-2-one (63% inhibition at 0.02 mM); (1R,5S,7R)-3-benzyl-7-(morpholin-4-ylcarbonyl)-6,8-dioxa-3-azabicyclo[3.2.1]octan-2-one (62% inhibition at 0.02 mM); (1R,5S,7R)-3-benzyl-7-(thiomorpholin-4-ylcarbonyl)-6,8-dioxa-3-azabicyclo[3.2.1]octan-2-one (58% inhibition at 0.02 mM); (1R,5S,7R)-3-benzyl-7-[[(2R)-2-(hydroxymethyl)pyrrolidin-1-yl]carbonyl]-6,8-dioxa-3-azabicyclo[3.2.1]octan-2-one (34% inhibition at 0.02 mM); (1R,5S,7R)-3-benzyl-7-[[(2S)-2-(hydroxymethyl)pyrrolidin-1-yl]carbonyl]-6,8-dioxa-3-azabicyclo[3.2.1]octan-2-one (48% inhibition at 0.02 mM); (1R,5S,7R)-3-benzyl-7-[[4-(2-hydroxyethyl)piperazin-1-yl]carbonyl]-6,8-dioxa-3-azabicyclo[3.2.1]octan-2-one (58% inhibition at 0.02 mM); (1R,5S,7S)-3-benzyl-2-oxo-6,8-dioxa-3-azabicyclo[3.2.1]octane-7-carboxylic acid [1-hydroxymethyl-3(R)-methylbutyl]amide (60% inhibition at 0.02 mM); (1R,5S,7S)-3-benzyl-2-oxo-6,8-dioxa-3-azabicyclo[3.2.1]octane-7-carboxylic acid [1-hydroxymethyl-3(S)-methylbutyl]amide (33% inhibition at 0.02 mM); (1S,5R,7R)-3-benzyl-2-oxo-6,8-dioxa-3-azabicyclo[3.2.1]octane-7-carboxylic acid benzyl-(1-hydroxymethyl-3-methylbutyl)amide (35% inhibition at 0.02 mM); (1S,5R,7R)-3-benzyl-2-oxo-6,8-dioxa-3-azabicyclo[3.2.1]octane-7-carboxylic acid [1-hydroxymethyl-3(R)-methylbutyl]amide (29% inhibition at 0.02 mM); (1S,5S,7S)-3-benzyl-7-(piperidine-1-carbonyl)-6,8-dioxa-3-azabicyclo[3.2.1]octan-2-one (50% inhibition at 0.02 mM); ethyl 4-[[(1R,5S,7R)-3-benzyl-2-oxo-6,8-dioxa-3-azabicyclo[3.2.1]oct-7-yl]carbonyl]piperazine-1-carboxylate (74% inhibition at 0.02 mM); fluconazole; pepstatin A
IC50: 0.02 mM for (1S,5S,7S)-3-benzyl-7-(piperidine-1-carbonyl)-6,8-dioxa-3-azabicyclo[3.2.1]octan-2-one (in 50 mM sodium citrate, pH 3.2, at 37°C)
Names used: SAP2; secreted aspartic proteinase-2

Paernaenen, P.; Meurman, J.H.; Samaranayake, L.; Virtanen, I. Human oral keratinocyte E-cadherin degradation by Candida albicans and Candida glabrata (2010), J. Oral Pathol. Med., 39, 275-278.
Organisms: Candida albicans, [Candida] glabrata
Protein: strains CCUG 32723, SC5314, HLC52, HLC54, JKC19, and B1134 [Candida albicans]; strains ATCC 90030, 5WT, and G212 [[Candida] glabrata]
Substrates and products: E-cadherin + H2O -> ? (Candida albicans strains JKC19 and SC5314 degrade E-cadherin at pH 4.0, the 10fold concentrated growth media of the strains HLC-52, HLC-54, 32723 and B1134 cause degradation at pH 4.0, strains HLC-52 and HLC-54 also at pH 6.0) [Candida albicans]; Candida albicans strain SC5314 Sap1-6 mutants do not degrade E-cadherin [Candida albicans]; Candida glabrata does not degrade E-cadherin [[Candida] glabrata]
Inhibitors (-): pepstatin A [Candida albicans, [Candida] glabrata]
Names used: SAP [Candida albicans, [Candida] glabrata]; secreted aspartic proteinase [Candida albicans, [Candida] glabrata]

Dostal, J.; Brynda, J.; Hruskova-Heidingsfeldova, O.; Sieglova, I.; Pichova, I.; Rezacova, P. The crystal structure of the secreted aspartic protease 1 from Candida parapsilosis in complex with pepstatin A (2009), J. Struct. Biol., 167, 145-152.
Organisms: Candida parapsilosis, Candida parapsilosis P-69
Substrates and products: dabcyl-Glu-His-Val-Lys-Leu-Val-Glu-EDANS + H2O -> dabcyl-Glu-His-Val-Lys-Leu + Val-Glu-EDANS [Candida parapsilosis, Candida parapsilosis P-69]
Inhibitors (-): pepstatin A [Candida parapsilosis]
Subunits: monomer (the biologically relevant unit of Sapp1p is a monomer, gel filtration) [Candida parapsilosis]; tetramer (the tetrameric assembly of Sapp1p is a crystallization artifact) [Candida parapsilosis]
Crystal structure: Sapp1p in complex with pepstatin A, hanging drop vapor diffusion method, using 0.1 M Tris-HCl, pH 7.0, 2.0 M ammonium sulfate and 10% (v/v) glycerol, at 19°C [Candida parapsilosis]
Purification: ammonium sulfate precipitation, MonoS column chromatography, and MonoP column chromatography [Candida parapsilosis]
Names used: Sapp1p [Candida parapsilosis]; secreted aspartic protease 1 [Candida parapsilosis]

Parra-Ortega, B.; Cruz-Torres, H.; Villa-Tanaca, L.; Hernandez-Rodriguez, C. Phylogeny and evolution of the aspartyl protease family from clinically relevant Candida species (2009), Mem. Inst. Oswaldo Cruz, 104, 505-512.
Organisms: Candida albicans, Candida dubliniensis, Candida parapsilosis, Candida tropicalis, Clavispora lusitaniae, Kluyveromyces marxianus, Meyerozyma guilliermondii, Pichia kudriavzevii, [Candida] glabrata
Protein: strain ATCC 10231 [Candida albicans]; strains CD36 and CD92 [Candida dubliniensis]; strains CBS138 and BG6 [[Candida] glabrata]
Cloning: expressed in Escherichia coli Top-10 cells [Pichia kudriavzevii, Meyerozyma guilliermondii, Candida albicans, Candida tropicalis, Kluyveromyces marxianus, Candida parapsilosis, [Candida] glabrata, Clavispora lusitaniae, Candida dubliniensis]
Names used: SAP [Pichia kudriavzevii, Meyerozyma guilliermondii, Candida albicans, Candida tropicalis, Kluyveromyces marxianus, Candida parapsilosis, [Candida] glabrata, Clavispora lusitaniae, Candida dubliniensis]; secreted aspartyl protease [Pichia kudriavzevii, Meyerozyma guilliermondii, Candida albicans, Candida tropicalis, Kluyveromyces marxianus, Candida parapsilosis, [Candida] glabrata, Clavispora lusitaniae, Candida dubliniensis]; secreted aspartyl proteinase [Pichia kudriavzevii, Meyerozyma guilliermondii, Candida albicans, Candida tropicalis, Kluyveromyces marxianus, Candida parapsilosis, [Candida] glabrata, Clavispora lusitaniae, Candida dubliniensis]

Gropp, K.; Schild, L.; Schindler, S.; Hube, B.; Zipfel, P.F.; Skerka, C. The yeast Candida albicans evades human complement attack by secretion of aspartic proteases (2009), Mol. Immunol., 47, 465-475.
Organisms: Candida albicans
Substrates and products: casein + H2O -> ? (isoforms Sap1, Sap2, Sap3, and Sap9 cleave casein); complement components C3b + H2O -> ? (substrate for isoforms Sap1, Sap2, Sap3, but not for Sap9); complement components C4b + H2O -> ? (substrate for isoforms Sap1, Sap2, Sap3, but not for Sap9); complement components C5 + H2O -> ? (substrate for isoforms Sap1, Sap2, Sap3, but not for Sap9)
Inhibitors (-): Aprotinin; pepstatin A
Function: physiological function (isoforms Sap1, Sap2, and Sap3 degrade host complement components C3b, C4b and C5 and suppress host complement response. Saps inhibit C3b opsonization of Candida albicans and generation of the anaphylatoxin C5a in human plasma)
Molecular weight: 38000 Da (isoform Sap3, SDS-PAGE); 41000 Da (isoform Sap2, SDS-PAGE); 42000 Da (isoform Sap1, SDS-PAGE)
Cloning: expressed in Pichia pastoris
Names used: SAP; SAP1 (isoform); SAP2 (isoform); SAP3 (isoform); Sap9 (isoform); secreted aspartic protease

Hua, X.; Yuan, X.; Mitchell, B.M.; Lorenz, M.C.; ODay, D.M.; Wilhelmus, K.R. Morphogenic and genetic differences between Candida albicans strains are associated with keratomycosis virulence (2009), Mol. Vis., 15, 1476-1484.
Organisms: Candida albicans
Protein: strains SC5314 and VE175
Expression: up-regulated (isoforms SAP5 and SAP6 mRNA are expressed higher in Candida albicans strain SC5314 than strain VE175)
Names used: SAP4 (isoform); SAP5 (isoform); SAP6 (isoform); secreted aspartyl proteinases

Costa, C.R.; Jesuino, R.S.; de Aquino Lemos, J.; de Fatima Lisboa Fernandes, O.; Hasimoto e Souza, L.K.; Passos, X.S.; do Rosario Rodrigues Silva, M. Effects of antifungal agents in Sap activity of Candida albicans isolates (2010), Mycopathologia, 169, 91-98.
Organisms: Candida albicans, Candida parapsilosis
Protein: strain ATCC 22019 [Candida parapsilosis]
Substrates and products: Bovine serum albumin + H2O -> ? [Candida albicans, Candida parapsilosis]
Names used: SAP [Candida albicans, Candida parapsilosis]; SAP1 (isoform) [Candida albicans, Candida parapsilosis]; SAP2 (isoform) [Candida albicans, Candida parapsilosis]; SAP3 (isoform) [Candida albicans, Candida parapsilosis]; SAP4 (isoform) [Candida albicans, Candida parapsilosis]; SAP5 (isoform) [Candida albicans, Candida parapsilosis]; SAP6 (isoform) [Candida albicans, Candida parapsilosis]; Sap7 (isoform) [Candida albicans, Candida parapsilosis]; secretory aspartyl proteinase [Candida albicans, Candida parapsilosis]

Silva, S.; Hooper, S.J.; Henriques, M.; Oliveira, R.; Azeredo, J.; Williams, D.W. The role of secreted aspartyl proteinases in Candida tropicalis invasion and damage of oral mucosa (2011), Clin. Microbiol. Infect., 17, 264-272.
Organisms: Candida tropicalis
Protein: clinical isolates AG1, T2.2, 12, 75, 519468, and 544123
Substrates and products: Bovine serum albumin + H2O -> ?
Inhibitors (-): pepstatin A
Function: physiological function (secreted aspartyl proteinases are not involved in invasion and damage of reconstituted human oral epithelium by Candida tropicalis)
Expression: up-regulated (SAPT2-4 transcripts are frequently detected 12 h after infection of reconstituted human oral epithelium)
Names used: SAP; SAPT1 (isozyme); SAPT2 (isozyme); SAPT3 (isozyme); SAPT4 (isozyme); secreted aspartyl proteinase

Sandini, S.; La Valle, R.; Deaglio, S.; Malavasi, F.; Cassone, A.; De Bernardis, F. A highly immunogenic recombinant and truncated protein of the secreted aspartic proteases family (rSap2t) of Candida albicans as a mucosal anticandidal vaccine (2011), FEMS Immunol. Med. Microbiol., 62, 215-224.
Organisms: Candida albicans, Candida albicans ATCC 20955
Subunits: x * 43000, SDS-PAGE [Candida albicans]; x * 35500, recombhinant truncated Sap2 protein, SDS-PAGE [Candida albicans]
Molecular weight: 35500 Da (x * 35500, recombhinant truncated Sap2 protein, SDS-PAGE) [Candida albicans]; 43000 Da (x * 43000, SDS-PAGE) [Candida albicans]
Cloning: expressed in Escherichia coli M15 cells [Candida albicans]
Purification: Ni-NTA column chromatography [Candida albicans]
Application: medicine (recombinant truncated Sap2 is a candidate vaccine to fight vaginal candidiasis) [Candida albicans]
Names used: SAP2 [Candida albicans]; secreted aspartic protease [Candida albicans]; secreted aspartyl proteinase2 [Candida albicans]

Correia, A.; Lermann, U.; Teixeira, L.; Cerca, F.; Botelho, S.; da Costa, R.M.; Sampaio, P.; Gaertner, F.; Morschhaeuser, J.; Vilanova, M.; Pais, C. Limited role of secreted aspartyl proteinases Sap1 to Sap6 in Candida albicans virulence and host immune response in murine hematogenously disseminated candidiasis (2010), Infect. Immun., 78, 4839-4849.
Organisms: Candida albicans
Function: malfunction (Sap1 to Sap6 do not play a significant role in Candida albicans virulence in a murine model of hematogenously disseminated candidiasis. In this model, Sap1 to Sap3 are not necessary for successful Candida albicans infection. A deficiency in SAP4 to SAP6 has no noticeable impact on the immune response elicited in the spleens and kidneys of Candida albicans-infected mice)
Names used: SAP1 (isozyme); SAP2 (isozyme); SAP3 (isozyme); SAP4 (isozyme); SAP5 (isozyme); SAP6 (isozyme); secreted aspartyl proteinase

Aoki, W.; Kitahara, N.; Miura, N.; Morisaka, H.; Yamamoto, Y.; Kuroda, K.; Ueda, M. Comprehensive characterization of secreted aspartic proteases encoded by a virulence gene family in Candida albicans (2011), J. Biochem., 150, 431-438.
Organisms: Candida albicans
Protein: SAP1 (P0CY27), SAP3 (P0CY29), SAP2 (P0DJ06), SAP5 (P43094)
Substrates and products: casein + H2O -> ? (isozyme Sap6 shows highest activity towards casein); FRETS-25Ala + H2O -> ? (isozyme Sap1 shows highest activity towards FRETS-25Ala); FRETS-25Xaa + H2O -> ? (all Sap isozymes prefer Arg and Lys at the Xaa position)
Inhibitors (-): isozyme Sap7 is not inhibited by pepstatin A, leupeptin, phenylmethylsulfonyl fluoride and EDTA; pepstatin A (isozymes 1-10 except 7)
Post-translational modification: glycoprotein (isozymes Sap4, 6, 8, 9 and 10 are N-glycosylated. Sap7 occurs in glycosylated forms other than N-glycosylation)
Subunits: heterodimer (1 * 44000 + 1 * 11000, isozyme Sap9, SDS-PAGE); heterodimer (1 * 52000 + 1 * 15000, isozyme Sap7, SDS-PAGE)
Molecular weight: 11000 Da (1 * 44000 + 1 * 11000, isozyme Sap9, SDS-PAGE); 15000 Da (1 * 52000 + 1 * 15000, isozyme Sap7, SDS-PAGE); 35000 Da (isozyme Sap8, calculated from amino acid sequence); 36000 Da (isozyme Sap1, calculated from amino acid sequence); 36000 Da (isozyme Sap2, calculated from amino acid sequence); 36000 Da (isozyme Sap5, estimated from SDS-PAGE); 36000 Da (isozyme Sap8, estimated from SDS-PAGE); 37000 Da (isozyme Sap3, SDS-PAGE and calculated from amino acid sequence); 37000 Da (isozyme Sap4, calculated from amino acid sequence); 37000 Da (isozyme Sap5, calculated from amino acid sequence); 37000 Da (isozyme Sap6, calculated from amino acid sequence); 38000 Da (isozyme Sap2, estimated from SDS-PAGE); 38000 Da (isozyme Sap6, estimated from SDS-PAGE); 39000 Da (isozyme Sap1, estimated from SDS-PAGE); 39000 Da (isozyme Sap4, estimated from SDS-PAGE); 42000 Da (isozyme Sap10, estimated from SDS-PAGE); 44000 Da (isozyme Sap9, estimated from SDS-PAGE); 44000 Da (1 * 44000 + 1 * 11000, isozyme Sap9, SDS-PAGE); 45000 Da (isozyme Sap10, calculated from amino acid sequence); 47000 Da (isozyme Sap7, calculated from amino acid sequence); 52000 Da (isozyme Sap7, estimated from SDS-PAGE); 52000 Da (1 * 52000 + 1 * 15000, isozyme Sap7, SDS-PAGE); 53000 Da (isozyme Sap9, calculated from amino acid sequence)
pH optimum: 2.5 (isozyme Sap8); 3 (isozyme Sap3); 4 (isozyme Sap2); 5 (isozyme Sap1); 5 (isozyme Sap4); 5 (isozyme Sap5); 5 (isozyme Sap6); 5.5 (isozyme Sap9); 6 (isozyme Sap10); 6.5 (isozyme Sap7)
Cloning: expressed in Pichia pastoris strain GS115
Purification: anti-FLAG M2 affinity gel filtration
Names used: SAP; SAP1 (isozyme); Sap10 (isozyme); SAP2 (isozyme); SAP3 (isozyme); SAP4 (isozyme); SAP5 (isozyme); SAP6 (isozyme); Sap7 (isozyme); Sap8 (isozyme); Sap9 (isozyme); secreted aspartic protease

Vinterova, Z.; Sanda, M.; Dostal, J.; Hruskova-Heidingsfeldova, O.; Pichova, I. Evidence for the presence of proteolytically active secreted aspartic proteinase 1 of Candida parapsilosis in the cell wall (2011), Protein Sci., 20, 2004-2012.
Organisms: Candida parapsilosis
Protein: clinical isolate CP69
Substrates and products: Dabcyl-EHVKLVE-EDANS + H2O -> ?
Inhibitors (-): pepstatin A (potent inhibitor)
Localisation: cell wall (the enzyme is temporarily associated with the cell wall)
Subunits: x * 36000, SDS-PAGE
Molecular weight: 36000 Da (x * 36000, SDS-PAGE)
Names used: Sapp1p; secreted aspartic proteinase 1

Dostal, J.; Pecina, A.; Hruskova-Heidingsfeldova, O.; Mareckova, L.; Pichova, I.; Rezacova, P.; Lepsik, M.; Brynda, J. Atomic resolution crystal structure of Sapp2p, a secreted aspartic protease from Candida parapsilosis (2015), Acta Crystallogr. Sect. D, 71, 2494-2504 .
Organisms: Candida parapsilosis, Candida parapsilosis CDC-317
Protein: SAPP2 (G8B6Y8) [Candida parapsilosis, Candida parapsilosis CDC-317]
Natural substrates and products: casein + H2O -> ? [Candida parapsilosis, Candida parapsilosis CDC-317]
Inhibitors (-): pepstatin A [Candida parapsilosis]
Crystal structure: in complex with pepstatin A, hanging drop vapor diffusion method, using 0.1 M MES pH 6.5, 30% (w/v) PEG 400 [Candida parapsilosis]
Names used: Sapp2p [Candida parapsilosis]; secreted aspartic protease [Candida parapsilosis]

Hamid, S.; Zainab, S.; Faryal, R.; Ali, N.; Sharafat, I. Inhibition of secreted aspartyl proteinase activity in biofilms of Candida species by mycogenic silver nanoparticles (2018), Artif. Cells Nanomed. Biotechnol., 46, 551-557 .
Organisms: Candida albicans, Candida parapsilosis, Candida tropicalis, Pichia kudriavzevii, [Candida] glabrata
Inhibitors (-): mycogenic silver nanoparticles (after 24 h of incubation, significant reduction (87%) in metabolic activity is observed with 100 ppm mycogenic silver nanoparticles) [Candida albicans]; mycogenic silver nanoparticles (after 24 h of incubation, significant reduction (83%) in metabolic activity is observed with 100 ppm mycogenic silver nanoparticles) [[Candida] glabrata]; mycogenic silver nanoparticles (after 24 h of incubation, significant reduction (74%) in metabolic activity is observed with 100ppm mycogenic silver nanoparticles) [Candida parapsilosis]; mycogenic silver nanoparticles (after 24 h of incubation, significant reduction (56%) in metabolic activity is observed with 100ppm mycogenic silver nanoparticles) [Candida tropicalis]; mycogenic silver nanoparticles (after 24 h of incubation, significant reduction (80%) in metabolic activity is observed with 100ppm mycogenic silver nanoparticles) [Pichia kudriavzevii]
Names used: S-aspartyl proteinase [Pichia kudriavzevii, Candida albicans, Candida tropicalis, Candida parapsilosis, [Candida] glabrata]; SAP [Pichia kudriavzevii, Candida albicans, Candida tropicalis, Candida parapsilosis, [Candida] glabrata]; secreted aspartyl proteinase [Pichia kudriavzevii, Candida albicans, Candida tropicalis, Candida parapsilosis, [Candida] glabrata]